Reaction: keto-D-tagaturonate = aldehydo-D-galacturonate
Mass and charge balanced.

The same reaction in each source database:
- MetaCyc: aldehydo-D-galacturonate <=> D-tagaturonate
- Rhea: aldehydo-D-galacturonate = keto-D-tagaturonate

Names: glucuronate isomerase
EC numbers: 5.3.1.12 (glucuronate isomerase)
Source identifiers: MetaCyc GALACTUROISOM-RXN, Rhea 27702
MetaNetX MNXR115902
